Candidate Homo sapiens genes, from OCR of the figure and alias matching: IFNAR1, IFNGR1, IFNGR2, IFNAR2, JAK1, TYK2, JAK2, STAT1, STAT2, IRF9

Caption: IFN-I and IFN-II signaling. Canonical IFN-I and IFN-II signaling pathway. Binding of IFN-I to IFNAR activates JAK1 and TYK2 to phosphorylate STAT1 and STAT2, which associate with IRF9 to form the transcriptional complex ISGF3; ISGF3 translocates to the nucleus to bind the IRSE elements and activate the transcription of a battery of ISGs. IFN-II biding to its receptor IFNGR activates kinases JAK1 and JAK2, which phosphorylate STAT1; p-STAT1 forms a homodimer named GAF that translocates to the nucleus and activates the transcription of ISGs by binding GAS elements. IFN-I can also lead to the formation of GAF.
Paper: The Interactions Between Cancer Stem Cells and the Innate Interferon Signaling Pathway. Laura Martin-Hijano, et al. Front Immunol. 2020;11:526. PMC7136464, Figure 1
Pathway figure: IFN-I and IFN-II signaling
